HspR regulon
Mycobacterium sp. JLS, RegPrecise 3

Biological process: Heat shock response
Effector: Heat shock
Regulator family: MerR
Regulator locus tag: Mjls_0452
Regulog: HspR - Mycobacteriaceae
Regulator type: Transcription factor
Regulation mode: repressor
Size: 7 genes in 4 operons
Method: comparative genomics reconstruction; positions are relative to the first gene's start codon

Regulated operons:
Operon hsp
  Site: ATGAGCGCGGTCGACTCAA at -78 (score 5.3)
  hsp (Mjls_0247): Heat shock protein Hsp20
Operon lon
  Site: TTGAGTCGATCTGACTGAA at -33 (score 5.1)
  lon (Mjls_2802): ATP-dependent Lon protease
Operon dnaK-grpE-dnaJ-hspR
  Sites: TTGAGTGAACTTCGCTCAA at -114 (score 5.6); TTGAGTGCGGTCCGCTCAG at -59 (score 5.4)
  dnaK (Mjls_0449): Chaperone protein DnaK
  grpE (Mjls_0450): Heat shock protein GrpE
  dnaJ (Mjls_0451): Chaperone protein DnaJ
  hspR (Mjls_0452): Heat shock response transcriptional regulator HspR, MerR family
Operon clpB
  Site: TTGAGCGGAACAGACTCAA at -74 (score 5.6)
  clpB (Mjls_0467): ATP-dependent chaperone ClpB
